Relations of Homo sapiens LRRC8D-DT in Comparative Toxicogenomics Database, through Pathway Commons

LRRC8D-DT is affected by ozone [PMID 33656867].